1,4-α-glucan branching enzyme (1,4-alpha-glucan-branching enzyme, glgB, UniProt P07762)

Organism: Escherichia coli K-12
EC: 2.4.1.18

Function:
Involved in 1,4-alpha-glucan branching enzyme activity. Catalyzes the formation of the alpha-1,6-glucosidic linkages in glycogen by scission of a 1,4-alpha-linked oligosaccharide from growing alpha-1,4-glucan chains and the subsequent attachment of the oligosaccharide to the alpha-1,6 position. Has a preference for transferring chains of 5 to 16 glucose units.

Reactions catalysed:
Amylose <=> Glycogen